Organism: Homo sapiens

Regulation collected from pathway and interaction resources:
Signalling regulators without a cited paper, each activates [this gene product]: AKT1, BMPR1B, CDK5, CDK6, EPHB1, FGFR4, HIPK4, LCK, MAP3K13, MAPKAPK5, NEK8, RPS6KB1, STK24, STK38, STK4 [Wang]; RPS6KA5 [PhosphoNetworks, Wang]
AR (Androgen receptor) regulates transcription of [this gene product] [HTRIdb; PMID 20610535]
FOXP3 (Forkhead box protein P3) regulates transcription of [this gene product] [HTRIdb; PMID 20554955]
Binding partners, no direction known: CUL3 [BioGRID, HINT; PMID 22578813, 30190310, 33961781, 34591642]

Intercellular roles and location: intracellular

Target: KLHL25
Identifier: Q9H0H3
Protein name: Kelch-like protein 25